Organism: Rattus norvegicus
Source: PhosphoSitePlus regulatory sites

Modified sites with a known effect (1):
- Y391 phosphorylation: AVQPEPIyAESAKRK | function: molecular association, regulation; phosphorylation | process: cytoskeletal reorganization | protein binding: CSK (induced) | note: phosphorylation at the priming site of SGK223 decreases phosphorylation of Y530 and increases phosphorylation of Y419 of Src. | PMID 21873224

Protein: Prag1 (PEAK1 related kinase activating pseudokinase 1)
Protein type: EC 2.7.10.2; KINASE; Kinase, protein; Motility/polarity/chemotaxis; Protein kinase, Other; Protein kinase, Ser/Thr (non-receptor)
UniProt: D3ZMK9
